A lipid-related gene of Rattus norvegicus (LIPID MAPS Proteome Database).

EC Number: 1.6.5.3
Catalytic Activity: NADH + ubiquinone + 5 H(+)(In) = NAD(+) + ubiquinol + 4 H(+)(Out)
Function: Core subunit of the mitochondrial membrane respiratory chain NADH dehydrogenase (Complex I) that is believed to belong to the minimal assembly required for catalysis. Complex I functions in the transfer of electrons from NADH to the respiratory chain. The immediate electron acceptor for the enzyme is believed to be ubiquinone
Similarity: Belongs to the complex I subunit 4L family
KEGG pathways: Metabolic pathways; NADH:ubiquinone oxidoreductase, mitochondria; Oxidative phosphorylation; Parkinson's disease
Reactome pathways: Metabolism; Respiratory electron transport; Respiratory electron transport, ATP synthesis by chemiosmotic coupling, and heat production by uncoupling proteins.; The citric acid (TCA) cycle and respiratory electron transport
GO function: NADH dehydrogenase (ubiquinone) activity (IEA)
GO process: ATP synthesis coupled electron transport (IEA)
GO component: mitochondrion (IEA)
Domains: NADH-ubiquinone oxidoreductase chain 4L/K

The entry described above is ND4L, ['NADH dehydrogenase subunit 4L'] (Rattus norvegicus).